Target: mitogen-activated protein kinase 15
Class: enzyme
Family: Erk7 subfamily
Genes: human MAPK15; mouse Mapk15; rat Mapk15

Ligands:
BS-194 (inhibitor, inhibition; pIC50 6.5; human; PMID 21080703)